MBD2 (methyl-CpG binding domain protein 2)
Signalling relations curated in SPIKE. Organism: Homo sapiens.

- Member of: MBD (family); Mi-2/NuRD (complex)
- Interacts with: HINFP (IP) [PMID 11553631]; GATAD2A (Y2H) [PMID 17145710]